CCDC24
Organism: Homo sapiens
Identifier: Q8N4L8
Protein name: Coiled-coil domain-containing protein 24

Regulation collected from pathway and interaction resources:
- Binding partners, no direction known: USHBP1 [HuRI, IntAct; PMID 25416956, 32296183]

Intercellular roles and location: intracellular